ethyl pyruvate
Rattus norvegicus, Comparative Toxicogenomics Database, MeSH C046522

Interactions in context:
- ethyl pyruvate inhibits the reaction [Phosgene results in increased phosphorylation of MAPK1 protein] (PMID 21818760)
- ethyl pyruvate inhibits the reaction [Phosgene results in increased phosphorylation of MAPK3 protein] (PMID 21818760)
- ethyl pyruvate inhibits the reaction [Phosgene results in increased phosphorylation of MAPK8 protein] (PMID 21818760)
- ethyl pyruvate inhibits the reaction [Phosgene results in increased phosphorylation of MAPK9 protein] (PMID 21818760)
- ethyl pyruvate inhibits the reaction [Phosgene results in increased expression of NOS2 protein] (PMID 21818760)
- ethyl pyruvate inhibits the reaction [Phosgene results in increased expression of PTGS2 protein] (PMID 21818760)

Effects on cell and tissue processes:
- ethyl pyruvate inhibits the reaction [Ethanol results in increased cellular response to DNA damage stimulus], in Lymphocytes (PMID 17351912)
- ethyl pyruvate inhibits the reaction [Phosgene results in increased positive regulation of nitric oxide biosynthetic process], in Lung (PMID 21818760)
- ethyl pyruvate inhibits the reaction [Phosgene results in increased positive regulation of p38MAPK cascade], in Lung (PMID 21818760)
- ethyl pyruvate inhibits the reaction [Phosgene results in increased positive regulation of prostaglandin biosynthetic process], in Lung (PMID 21818760)
- ethyl pyruvate inhibits the reaction [[Phosgene results in increased positive regulation of prostaglandin biosynthetic process] which results in increased abundance of Dinoprostone], in Lung (PMID 21818760)
- ethyl pyruvate inhibits the reaction [Ethanol promotes the reaction [Tetradecanoylphorbol Acetate results in increased superoxide anion generation]], in Lymphocytes (PMID 17351912)
